1-palmitoyl-2-(epoxycyclopentenone)-sn-glycero-3-phosphocholine
Rattus norvegicus, Comparative Toxicogenomics Database, MeSH C500238

Interactions in context:
- [KCNAB2 protein co-treated with NADP] results in increased reduction of 1-palmitoyl-2-(epoxycyclopentenone)-sn-glycero-3-phosphocholine (PMID 21296056)
